A human disease entry

## Genes
  CCND1-IgH (translocation) (cyclin D1)
  CCND3-IgH (translocation) (cyclin D3)
  IgH-FGFR3 (translocation) (fibroblast growth factor receptor 3)
  IgH-MMSET (translocation) (nuclear receptor binding SET domain protein 2)
  IgH-MAF (translocation) (MAF bZIP transcription factor)
  N-ras (activating mutation) (NRAS proto-oncogene, GTPase)
  K-ras (activating mutation) (KRAS proto-oncogene, GTPase)
  c-MYC (dysregulation) (MYC proto-oncogene, bHLH transcription factor)
  p53 (mutation) (tumor protein p53)

## Drugs
  Cyclophosphamide
  Melphalan
  Melphalan hydrochloride
  Melphalan flufenamide hydrochloride
  Carmustine
  Doxorubicin hydrochloride
  Daratumumab
  Daratumumab and hyaluronidase
  Isatuximab
  Elotuzumab
  Belantamab mafodotin
  Teclistamab
  Talquetamab
  Elranatamab
  Bortezomib
  Carfilzomib
  Ixazomib citrate
  Ciltacabtagene autoleucel
  Idecabtagene vicleucel
  Selinexor
  Plerixafor
  Motixafortide acetate
  Thalidomide
  Lenalidomide
  Pomalidomide
  Zoledronic acid
  Denosumab
  Linvoseltamab

Name of this disease: Multiple myeloma
KEGG disease H00010
Category: Cancer

Multiple myeloma is a disorder in which malignant plasma cells accumulate, generally derived from one clone in the bone marrow. Intricate interactions occur between the bone-marrow microenvironment and the myeloma cells, frequently causing bone destruction, which in turn stimulates tumor growth. Often it is preceded by a premalignant tumor called monoclonal gammopathy of undetermined significance (MGUS). Multiple oncogenic events have been identified that have contributed to the pathogenesis of myeloma. Among the earliest genetic events are translocations of the immunoglobulin heavy-chain gene locus, which leads to dysregulation of oncogenes at translocation partner regions (cyclin D1 at 11q13, FGFR3/MMSET at 4p16.3, c-MAF at 16q23, and cyclin D3 at 6p21), and deletions of 13q14, the site of a putative tumor suppressor gene. Additional molecular events include epigenetic changes and activation of oncogenes (mutations of N-RAS and K-RAS, and changes in c-MYC), which are usually associated with disease progression.

## Classification
  Human diseases in ICD-11 classification > 02 Neoplasms > Neoplasms of haematopoietic or lymphoid tissues > Mature B-cell neoplasms > 2A83  Plasma cell neoplasms
  Tumor markers [br08442.html]

## Cross-references
  ICD-11: 2A83.1
  MeSH: D009101

## References
  Sirohi B and Powles R. Multiple myeloma. Lancet 363:875-87 (2004) doi:10.1016/S0140-6736(04)15736-X
  Seidl S et al. New insights into the pathophysiology of multiple myeloma. Lancet Oncol 4:557-64 (2003) doi:10.1016/S1470-2045(03)01195-1
  Joy Ho P. Chromosomal and genetic abnormalities in myeloma. Clin Lab Haematol 24:259-69 (2002) doi:10.1046/j.1365-2257.2002.00456.x
  Bergsagel PL and Kuehl WM. Molecular pathogenesis and a consequent classification of multiple myeloma. J Clin Oncol 23:6333-8 (2005) doi:10.1200/JCO.2005.05.021
  Podczaski E and Cain J. Multiple myeloma. Clin Obstet Gynecol 45:928-38 (2002) doi:10.1097/00003081-200209000-00038
  Hallek M et al. Multiple myeloma: increasing evidence for a multistep transformation process. Blood 91:3-21 (1998) PMID:9414264
  Bergsagel PL and Kuehl WM. Chromosome translocations in multiple myeloma. Oncogene 20:5611-22 (2001) doi:10.1038/sj.onc.1204641
